RHEA:19973: spermine synthase

Enzyme classification: EC 2.5.1.22, spermine synthase
Equation: S-adenosyl 3-(methylsulfanyl)propylamine + spermidine = spermine + S-methyl-5'-thioadenosine + H(+)
Left side:
- S-adenosyl 3-(methylsulfanyl)propylamine [S-adenosylmethioninaminium]: CHEBI:57443; formula C14H24N6O3S, charge 2; SMILES C[S+](CCC[NH3+])C[C@H]1O[C@@H](n2cnc3c(N)ncnc32)[C@H](O)[C@@H]1O
- spermidine [spermidine(3+)]: CHEBI:57834; formula C7H22N3, charge 3; SMILES [NH3+]CCCC[NH2+]CCC[NH3+]
Right side:
- spermine [spermine(4+)]: CHEBI:45725; formula C10H30N4, charge 4; SMILES [NH3+]CCC[NH2+]CCCC[NH2+]CCC[NH3+]
- S-methyl-5'-thioadenosine [5'-S-methyl-5'-thioadenosine]: CHEBI:17509; formula C11H15N5O3S, charge 0; SMILES CSC[C@H]1O[C@@H](n2cnc3c(N)ncnc32)[C@H](O)[C@@H]1O
- H(+) [hydron]: CHEBI:15378; formula H, charge 1; SMILES [H+]
Reaction SMILES (left to right): C[S+](CCC[NH3+])C[C@H]1O[C@@H](N2C=NC3=C2N=CN=C3N)[C@H](O)[C@@H]1O.[NH3+]CCCC[NH2+]CCC[NH3+]>>[NH3+]CCC[NH2+]CCCC[NH2+]CCC[NH3+].CSC[C@H]1O[C@@H](N2C=NC3=C2N=CN=C3N)[C@H](O)[C@@H]1O.[H+]
Status: approved, chemically balanced.
Gene Ontology function: GO:0016768 spermine synthase activity
Cross-references: Reactome R-HSA-351210.4; MetaCyc SPERMINE-SYNTHASE-RXN; KEGG R02869

Enzymes curated in Swiss-Prot (7 proteins, 7 organisms):
- Arabidopsis thaliana (Mouse-ear cress): SPMS, Spermine synthase (Q94BN2; experimental; PMID:17560575)
- Escherichia coli (strain K12): speE, Polyamine aminopropyltransferase (P09158; experimental; PMID:4572733)
- Homo sapiens (Human): SMS, Spermine synthase (P52788; physiological direction left-to-right; experimental; PMID:18367445)
- Saccharomyces cerevisiae (strain ATCC 204508 / S288c) (Baker's yeast): SPE4, Spermine synthase SPE4 (Q12455; experimental; PMID:9573363)
- Thermus thermophilus (strain ATCC 27634 / DSM 579 / HB8): speE, Polyamine aminopropyltransferase (Q5SK28; experimental; PMID:21458463)
- Bos taurus (Bovine): SMS, Spermine synthase (Q3SZA5; physiological direction left-to-right; by similarity)
- Mus musculus (Mouse): Sms, Spermine synthase (P97355; physiological direction left-to-right; by similarity)

Literature: PMID:16428313, PMID:6419729, PMID:4572733, PMID:17560575, PMID:520313, PMID:7396856, PMID:6798961
